Organism: Nitrosospira multiformis (strain ATCC 25196 / NCIMB 11849 / C 71)

Member: Bifunctional protein FolD, gene folD (Nmul_A0357), UniProt Q2YC56, EC 1.5.1.5, 3.5.4.9
  (6R)-5,10-methylene-5,6,7,8-tetrahydrofolate + NADP(+) = (6R)-5,10-methenyltetrahydrofolate + NADPH [RHEA:22812]
  (6R)-5,10-methenyltetrahydrofolate + H2O = (6R)-10-formyltetrahydrofolate + H(+) [RHEA:23700]
  Evidence for the pathway: by sequence model
Member: Serine hydroxymethyltransferase, gene glyA (Nmul_A0004), UniProt Q2YD58, EC 2.1.2.1
  (6R)-5,10-methylene-5,6,7,8-tetrahydrofolate + glycine + H2O = (6S)-5,6,7,8-tetrahydrofolate + L-serine [RHEA:15481]
  Cofactors: pyridoxal 5'-phosphate
  Location: Cytoplasm
  Function: Catalyzes the reversible interconversion of serine and glycine with tetrahydrofolate (THF) serving as the one-carbon carrier. This reaction serves as the major source of one-carbon groups required for the biosynthesis of purines, thymidylate, methionine, and other important biomolecules. Also exhibits THF-independent aldolase activity toward beta-hydroxyamino acids, producing glycine and aldehydes, via a retro-aldol mechanism.
  Evidence for the pathway: by sequence model

Pathway: tetrahydrofolate interconversion (one-carbon metabolism) in Nitrosospira multiformis (strain ATCC 25196 / NCIMB 11849 / C 71).
